MNXR155522: Diacylglycerol acylhydrolase (14:0/20:4(5Z,8Z,11Z,14Z))

Reaction: 1,2-Diacyl-sn-glycerol(14:0/20:4(5Z,8Z,11Z,14Z)) (MNXM1091507) + H2O (WATER) = 1-acylglycerol (14:0) (MNXM1093332) + (5Z,8Z,11Z,14Z)-eicosatetraenoate (MNXM1107770)
Not balanced or not checked.

The same reaction in each source database:
- BiGG DAGAH_MYRS_ARA_c (Diacylglycerol acylhydrolase (14:0/20:4(5Z,8Z,11Z,14Z))): H+ + Arachidonic acid + 1-acylglycerol (14:0) = H2O H2O + 1,2-Diacyl-sn-glycerol(14:0/20:4(5Z,8Z,11Z,14Z))
